Relations of Homo sapiens KCNK18 in HumanCyc, through Pathway Commons
The pairs below are inferred automatically from reactions and complexes. Any citations are for those, not for the pair itself.

KCNK18 catalyses a step that follows the step catalysed by SLC24A1.
KCNK18 catalyses a step that precedes the step catalysed by SLC24A1.
KCNK18 controls transport of the chemical potassium(1+) [PMID 9023774, 9230439, 9452476, 9831708, 10025409, 10219239 and 51 more].